OR10A4 (olfactory receptor, family 10, subfamily A, member 4)
Signalling relations curated in SPIKE. Organism: Homo sapiens.

Member of: Olfactory receptors-F10 (family)